3 ATP + NADPH + 3 CO2 + HCO3- + 2 NADH + 4 Reduced ferredoxin + 7 H+ <=> 3 ADP + NADP+ + Oxaloacetate + 3 Orthophosphate + 2 NAD+ + 4 Oxidized ferredoxin + H2O
KEGG reaction R13222

Equation
3 ATP + NADPH + 3 CO2 + HCO3- + 2 NADH + 4 Reduced ferredoxin + 7 H+ <=> 3 ADP + NADP+ + Oxaloacetate + 3 Orthophosphate + 2 NAD+ + 4 Oxidized ferredoxin + H2O

Compounds
- H2O (C00001, H2O)
- ATP (C00002, C10H16N5O13P3)
- NAD+ (C00003, C21H28N7O14P2)
- NADH (C00004, C21H29N7O14P2)
- NADPH (C00005, C21H30N7O17P3)
- NADP+ (C00006, C21H29N7O17P3)
- ADP (C00008, C10H15N5O10P2)
- Orthophosphate (C00009, H3PO4)
- CO2 (C00011, CO2)
- Oxaloacetate (C00036, C4H4O5)
- H+ (C00080, H)
- Reduced ferredoxin (C00138)
- Oxidized ferredoxin (C00139)
- HCO3- (C00288, HCO3)

Comment
- Brite
- Overall reaction [br08210.html]
- Carbon fixation
- R13222
